De novo synthesis of IMP

Organism: Gallus gallus
Source: Reactome R-GGA-419140; GO: 'de novo' IMP biosynthetic process (GO:0006189)

The purine ribonucleotide inosine 5'-monophosphate (IMP) is assembled on 5-phospho-alpha-D-ribose 1-diphosphate (PRPP), with atoms derived from aspartate, glutamine, glycine, N10-formyl-tetrahydrofolate, and carbon dioxide. Although several of the individual reactions in this sequence are reversible, other irreversible steps drive the pathway in the direction of IMP synthesis in the normal cell. All of these reactions are thus annotated here only in the direction of IMP synthesis. IMP is the starting point for the biosynthesis of other purine nucleotides (Zalkin and Dixon 1992).
References, PMID: 1574589

Parent pathway: Purine metabolism

Steps, following the curated links (steps without a link are placed after those that make their inputs):

(1) Formation of PPAT dimers
Reaction: PPAT tetramer -> 2 PPAT dimer
Compartment: cytosol
Positive regulators: PRPP
Negative regulators: GMP | IMP | AMP
Biochemical characterization of purified avian PPAT (chicken (Hartman 1963) and pigeon (Caskey et al. 1964; Rowe et al. 1970)) suggest that while both PPAT dimers and tetramers are catalytically active in vitro, PPRP allosterically activates PPAT while AMP and GMP allosterically inactivate it, and activity changes are associated with changes in enzyme multimerization. The specific reaction annotated here, dissociation of relatively inactive PPAT tetramers to form active dimers, its stimulation by PRPP, and its inhibition by AMP and GMP, are inferred from studies of the homologous human enzyme (Holmes et al. 1973).
Where:
  PPAT tetramer = complex of 2 PPAT dimer
  PPAT dimer = complex of 2 PPAT
  PRPP = 5-O-phosphonato-alpha-D-ribofuranosyl diphosphate(5-)
  GMP = guanosine 5'-monophosphate(2-)
References, PMID: 4314229, 14081920, 14235537, 4726295
Leads to: step 2

(2) 5-phospho-alpha-D-ribose 1-diphosphate (PRPP) + H2O + L-glutamine <=> 5-phosphoribosylamine + L-glutamate + pyrophosphate
Reaction: L-Gln + PRPP + H2O -> L-Glu + PRA + PPi
Compartment: cytosol
Enzyme or catalyst: PPAT dimer, amidophosphoribosyltransferase activity (EC 2.4.2.14)
Cytosolic PPAT (phosphoribosyl pyrophosphate amidotransferase) catalyzes the reaction of 5-phospho-alpha-D-ribose 1-diphosphate (PRPP), water, and L-glutamine to form 5-phosphoribosylamine, L-glutamate, and pyrophosphate. This event is the committed step in de novo purine synthesis. The reaction itself is reversible, but it is pulled strongly in the direction of 5'-phosphoribosylamine synthesis by the irreversible hydrolysis of the pyrophosphate that is also formed in the reaction. Human and bacterial forms of PPAT have been characterized in detail: they are iron-sulfur proteins whose activity is regulated by multimerization. The homologous chicken enzyme has been identified based on sequence similarity to these other enzymes and has been shown to restore growth in purine-deficient media to cultured Chinese hamster ovary (CHO) cells whose endogenous PPAT gene was mutationally inactivated (Zhou et al. 1990). In earlier biochemical studies, the chicken enzyme was partially purified and shown to have a molecular weight consistent with tetramerization (Hartman 1963).
Where:
  L-Gln = L-glutamine zwitterion
  L-Glu = L-glutamate(1-)
  PRA = 5-phospho-beta-D-ribosylaminium(1-)
References, PMID: 2123487, 14081920
Leads to: step 3

(3) 5-phosphoribosylamine + glycine + ATP <=> 5-phosphoribosylglycinamide (GAR) + adenosine 5'-diphosphate + orthophosphate
Reaction: PRA + ATP + L-glycine -> ADP + Pi + GAR
Compartment: cytosol
Enzyme or catalyst: GART, phosphoribosylamine-glycine ligase activity (EC 6.3.4.13)
The phosphoribosylamine-glycine ligase activity of cytosolic GART (trifunctional purine biosynthetic protein adenosine-3) catalyzes the reaction of 5-phosphoribosylamine, glycine, and ATP to form 5-phosphoribosylglycinamide (GAR), adenosine 5'-diphosphate, and orthophosphate. GART trifunctional protein has been purified from chicken liver (Daubner et al. 1985), and a cDNA encoding the chicken enzyme has been identified based on sequence similarities and its ability to complement E. coli cells whose homologous purine biosynthesis genes were mutated (Aimi et al. 1990). The subcellular location of the chicken enzyme is inferred from that of its better-characterized mammalian counterparts.
Where:
  L-glycine = glycine zwitterion
  GAR = N(1)-(5-phospho-beta-D-ribosyl)glycinamide(1-)
References, PMID: 4084560, 2147474
Leads to: step 4

(4) 5-phosphoribosylglycinamide (GAR) + 10-formyl-tetrahydrofolate => 5'-phosphoribosylformylglycinamide (FGAR) + tetrahydrofolate
Reaction: 10-formyl-THF + GAR -> N-Formyl-GAR + THF
Compartment: cytosol
Enzyme or catalyst: GART, phosphoribosylglycinamide formyltransferase activity (EC 2.1.2.2)
The phosphoribosylglycinamide formyltransferase activity of cytosolic GART trifunctional enzyme (trifunctional purine biosynthetic protein adenosine-3) catalyzes the reaction of 5-phosphoribosylglycinamide (GAR) and 10-formyl-tetrahydrofolate to form 5'-phosphoribosylformylglycinamide (FGAR) and tetrahydrofolate. GART trifunctional protein has been purified from chicken liver (Daubner et al. 1985), and a cDNA encoding the chicken enzyme has been identified based on sequence similarities and its ability to complement E. coli cells whose homologous purine biosynthesis genes were mutated (Aimi et al. 1990). The subcellular location of the chicken enzyme is inferred from that of its better-characterized mammalian counterparts.
Where:
  10-formyl-THF = (6R)-10-formyltetrahydrofolate(2-)
  N-Formyl-GAR = N(2)-formyl-N(1)-(5-phospho-beta-D-ribosyl)glycinamide(2-)
  THF = (6S)-5,6,7,8-tetrahydrofolate(2-)
References, PMID: 2123487, 4084560
Leads to: step 5

(5) 5'-phosphoribosylformylglycinamide (FGAR) + L-glutamine + ATP + H2O => 5'-phosphoribosylformylglycinamidine (FGAM) + L-glutamate + ADP + orthophosphate
Reaction: L-Gln + ATP + N-Formyl-GAR + H2O -> ADP + L-Glu + FGAM + Pi
Compartment: cytosol
Enzyme or catalyst: PFAS, phosphoribosylformylglycinamidine synthase activity (EC 6.3.5.3)
Cytosolic PFAS (phosphoribosylformylglycinamidine synthase) catalyzes the reaction of 5'-phosphoribosylformylglycinamide (FGAR), L-glutamine, ATP, and water to form 5'-phosphoribosylformylglycinamidine (FGAM), L-glutamate, ADP, and orthophosphate. The enzyme has been purified to homogeneity from chicken liver and characterized biochemically, but its amino acid sequence remains unknown so it cannot be associated with a specific chicken gene. The enzyme is active as a monomer, though catalytically active multimers have been observed (Mizobuchi and Buchanan 1968; Frere et al. 1971).
Where:
  FGAM = 2-formamido-N(1)-(5-O-phosphonato-beta-D-ribosyl)acetamidine
References, PMID: 5687725, 5562353
Leads to: step 6

(6) 5'-phosphoribosylformylglycinamidine (FGAM) + ATP => 5'-phosphoribosyl-5-aminoimidazole (AIR) + ADP + orthophosphate
Reaction: ATP + FGAM -> AIR + ADP + Pi
Compartment: cytosol
Enzyme or catalyst: GART, phosphoribosylformylglycinamidine cyclo-ligase activity (EC 6.3.3.1)
The phosphoribosylformylglycinamidine cyclo-ligase activity of cytosolic GART (trifunctional purine biosynthetic protein adenosine-3) catalyzes the reaction of 5'-phosphoribosylformylglycinamidine (FGAM) and ATP to form 5'-phosphoribosyl-5-aminoimidazole (AIR), ADP, and orthophosphate. GART trifunctional protein has been purified from chicken liver (Daubner et al. 1985), and a cDNA encoding the chicken enzyme has been identified based on sequence similarities and its ability to complement E. coli cells whose homologous purine biosynthesis genes were mutated (Aimi et al. 1990). The subcellular location of the chicken enzyme is inferred from that of its better-characterized mammalian counterparts.
Where:
  AIR = 5-amino-1-(5-phosphonato-beta-D-ribosyl)imidazol-3-ium
References, PMID: 2147474, 4084560
Leads to: step 7

(7) 5'-phosphoribosyl-5-aminoimidazole (AIR) + CO2 <=> 5'-phosphoribosyl-5-aminoimidazole-4-carboxylate (CAIR)
Reaction: AIR + CO2 -> CAIR
Compartment: cytosol
Enzyme or catalyst: PAICS octamer, phosphoribosylaminoimidazole carboxylase activity (EC 4.1.1.21)
The phosphoribosylaminoimidazole carboxylase activity of cytosolic PAICS (multifunctional protein ADE2) catalyzes the reaction of 5'-phosphoribosyl-5-aminoimidazole (AIR) and CO2 to form 5'-phosphoribosyl-5-aminoimidazole-4-carboxylate (CAIR). Chicken PAICS protein has been purified and its catalytic properties analyzed in vitro. Its aminoterminus is modified by deletion of the first two residues encoded by the PAICS gene (Firestine and Davisson 1994; Firestine et al. 1994). The native chicken protein behaves as a large multimer on gel filtration; it is inferred to be a octamer by analogy to the human protein (Li et al. 2007). The subcellular location of the chicken enzyme is inferred from that of its better-characterized mammalian counterparts.
Where:
  CAIR = 5-amino-1-(5-phosphonato-D-ribosyl)imidazolium-4-carboxylate(2-)
  PAICS octamer = complex of 8 AIRC
References, PMID: 2147474, 17224163, 7918411
Leads to: step 8

(8) 5'-phosphoribosyl-5-aminoimidazole-4-carboxylate (CAIR) + L-aspartate + ATP => 5'-phosphoribosyl-5-aminoimidazole-4-N-succinocarboxamide (SAICAR) + adenosine 5'-diphosphate + orthophosphate
Reaction: ATP + CAIR + L-Asp -> ADP + SAICAR + Pi
Compartment: cytosol
Enzyme or catalyst: PAICS octamer, phosphoribosylaminoimidazolesuccinocarboxamide synthase activity (EC 6.3.2.6)
The phosphoribosylaminoimidazolesuccinocarboxamide synthase activity of cytosolic PAICS (multifunctional protein ADE2) catalyzes the reaction of 5'-phosphoribosyl-5-aminoimidazole-4-carboxylate (CAIR), L-aspartate, and ATP to form 5'-phosphoribosyl-5-aminoimidazole-4-N-succinocarboxamide (SAICAR), ADP, and orthophosphate. Chicken PAICS protein has been purified and its catalytic properties analyzed in vitro (Firestine and Davisson 1994). The native chicken protein behaves as a large multimer on gel filtration; it is inferred to be a octamer by analogy to the human protein (Li et al. 2007). The subcellular location of the chicken enzyme is inferred from that of its better-characterized mammalian counterparts.
Where:
  L-Asp = L-aspartate(1-)
References, PMID: 17224163, 7918410
Leads to: step 9

(9) 5'-phosphoribosyl-5-aminoimidazole-4-N-succinocarboxamide (SAICAR) <=> 5'-phosphoribosyl-5-aminoimidazole-4-carboxamide (AICAR) + fumarate
Reaction: SAICAR -> AICAR + FUMA
Compartment: cytosol
Enzyme or catalyst: ADSL, (S)-2-(5-amino-1-(5-phospho-D-ribosyl)imidazole-4-carboxamido) succinate lyase (fumarate-forming) activity (EC 4.3.2.2)
The adenylosuccinate lyase activity of cytosolic ADSL (adenylosuccinate lyase) catalyzes the reaction of 5'-phosphoribosyl-5-aminoimidazole-4-N-succinocarboxamide (SAICAR) to form 5'-phosphoribosyl-5-aminoimidazole-4-carboxamide (AICAR) and fumarate. A Chicken ADSL cDNA has been identified on the basis of its ability to complement an E. coli strain mutated in the homologous gene (Aime et al. 1990). The chicken protein has not been characterized in detail. Its active form is annotated here arbitrarily as a monomer and its cytosolic localization is inferred from that of its better-characterized mammalian counterparts.
Where:
  AICAR = 5-amino-1-(5-phospho-D-ribosyl)imidazole-4-carboxamide(2-)
  FUMA = fumarate(2-)
References, PMID: 2111814
Leads to: step 10

(10) 5'-phosphoribosyl-5-aminoimidazole-4-carboxamide (AICAR) + 10-formyltetrahydrofolate => 5'-phosphoribosyl-5-formaminoimidazole-4-carboxamide (FAICAR) + tetrahydrofolate
Reaction: AICAR + 10-formyl-THF -> FAICAR + THF
Compartment: cytosol
Enzyme or catalyst: ATIC dimer, phosphoribosylaminoimidazolecarboxamide formyltransferase activity (EC 2.1.2.3)
The phosphoribosylaminoimidazolecarboxamide formyltransferase activity of cytosolic ATIC (bifunctional purine biosynthesis protein PURH) catalyzes the reaction of 5'-phosphoribosyl-5-aminoimidazole-4-carboxamide (AICAR) and 10-formyltetrahydrofolate to form 5'-phosphoribosyl-5-formaminoimidazole-4-carboxamide (FAICAR) and tetrahydrofolate. The chicken protein has been purified and characterized biochemically (Muellerand Benkovic 1981); structural studies indicate that it occurs as a homodimer (Greasley et al. 2001).
Where:
  FAICAR = 5-formamido-1-(5-phospho-D-ribosyl)imidazole-4-carboxamide(2-)
  ATIC dimer = complex of 2 ATIC
References, PMID: 7470484, 11323713
Leads to: step 11

(11) 5'-phosphoribosyl-5-formaminoimidazole-4-carboxamide (FAICAR) <=> inosine 5'-monophosphate + H2O
Reaction: FAICAR -> H2O + IMP
Compartment: cytosol
Enzyme or catalyst: ATIC dimer, IMP cyclohydrolase activity (EC 3.5.4.10)
The IMP cyclohydrolase activity of cytosolic ATIC (bifunctional purine biosynthesis protein PURH) catalyzes the reaction of 5'-phosphoribosyl-5-formaminoimidazole-4-carboxamide (FAICAR) to form inosine 5'-monophosphate and water. The chicken protein has been purified and characterized biochemically (Muellerand Benkovic 1981); structural studies indicate that it occurs as a homodimer (Greasley et al. 2001).
References, PMID: 7470484, 11323713
Leads on, in another pathway, to: inosine 5'-monophosphate (IMP) + L-aspartate + GTP => adenylosuccinate + GDP + orthophosphate (in De novo synthesis of AMP); inosine 5'-monophosphate (IMP) + NAD+ + H2O => xanthosine 5'-monophosphate (XMP) + NADH + H+ (in De novo synthesis of GMP); inosine 5'-monophosphate (IMP) + H2O => inosine + orthophosphate (in Urate synthesis)

(12) Formation of PPAT tetramers
Reaction: 2 PPAT dimer -> PPAT tetramer
Compartment: cytosol
Positive regulators: GMP | AMP
Negative regulators: PRPP
Biochemical characterization of purified avian PPAT (chicken (Hartman 1963) and pigeon (Caskey et al. 1964; Rowe et al. 1970)) suggests that while both PPAT dimers and tetramers are catalytically active in vitro, PPRP allosterically activates PPAT while AMP and GMP allosterically inactivate it, and activity changes are associated with changes in enzyme multimerization. The specific reaction annotated here, association of active PPAT dimers to form relatively inactive tetramers, its inhibition by PRPP, and its stimulation by AMP and GMP, are inferred from studies of the homologous human enzyme (Holmes et al. 1973).
References, PMID: 4314229, 14081920, 14235537, 4726295

Members (5): ADSL, AIRC, ATIC, GART, PPAT